Curated chemical-gene interactions, Comparative Toxicogenomics Database
Organism: Pimephales promelas

The compound results in increased expression of mRNA:
- FTH1, G6PD, HBB (PMID 18346799)

Interactions in context:
- Carbon inhibits the reaction [the compound results in increased expression of FTH1 mRNA] (PMID 18346799)
- Carbon inhibits the reaction [the compound results in increased expression of G6PD mRNA] (PMID 18346799)
- Carbon inhibits the reaction [the compound results in increased expression of HBB mRNA] (PMID 18346799)

Compound: lead nitrate (MeSH C017461)
